Poly[(R)-3-hydroxybutanoate]x (cpd13381) in ModelSEED biochemistry

formula C4H6O2R2, charge 0, mass 88.0

KEGG C11552

Formed in:
- H2O <=> Poly[(R)-3-hydroxybutanoate]x (rxn06974, EC 3.1.1.75)
- H2O + Poly-beta-hydroxybutyrate <=> (R)-3-((R)-3-Hydroxybutanoyloxy)butanoate + Poly[(R)-3-hydroxybutanoate]x (rxn39483)